Interaction between peripherol organs and brian inflammation
The spatiotemporal dynamic evolution of post-stroke neuroinflammation: energy metabolism mechanisms of acute response and chronic progression. Yating Du, et al. Front Pharmacol. 2026 Feb 24;17(NA). PMC12971687, F5

Interaction between peripherol organs and brian inflammation. Schematic diagram illustrating the neuro-immunoinflammatory mechanisms. Post-stroke, NAFLD exacerbates systemic inflammation. Inflammatory factors (e.g., IL-6) disrupt blood-brain barrier (BBB) integrity via astrocyte NOTCH1/STAT3 signaling and drive microglial polarization toward a pro-inflammatory M1 phenotype via the JAK/STAT3 pathway, amplifying central nervous system damage. This axis represents a key pathway in remote organ communication following stroke

Text mining of the figure suggests these Homo sapiens genes: BAS, STAT3, NOTCH1
